endosome transport via multivesicular body sorting pathway (GO:0032509)
GO-CAM causal activity model. Organism: Schizosaccharomyces pombe.

Activities:
1. protein-macromolecule adaptor activity, enabled by bro1 [author statement without traceable support: GO_REF:0000051]
   occurs in: endosome [GO_REF:0000033]
   part of: protein transport to vacuole involved in ubiquitin-dependent protein catabolic process via the multivesicular body sorting pathway [GO_REF:0000033]
   is constitutively upstream of step 3 (ubp4 cysteine-type deubiquitinase activity) [author statement without traceable support: GO_REF:0000051]; step 2 (sst2 metal-dependent deubiquitinase activity) [no data found: GO_REF:0000015]
2. metal-dependent deubiquitinase activity, enabled by sst2 [high throughput mutant phenotypic: PMID 26412298]
   occurs in: endosome [GO_REF:0000033]
   part of: protein transport to vacuole involved in ubiquitin-dependent protein catabolic process via the multivesicular body sorting pathway [PMID 17660439]
   is constitutively upstream of step 4 (ESCRT-0 complex protein-macromolecule adaptor activity) [high throughput mutant phenotypic: PMID 26412298]
3. cysteine-type deubiquitinase activity, enabled by ubp4 [evidence: GO_REF:0000002]
   occurs in: endosome [PMID 20838651]
   part of: ubiquitin-dependent protein catabolic process via the multivesicular body sorting pathway [GO_REF:0000024]
   is constitutively upstream of step 4 (ESCRT-0 complex protein-macromolecule adaptor activity) [evidence: GO_REF:0000003]
4. protein-macromolecule adaptor activity, enabled by ESCRT-0 complex (made of hse1, sst4) [curator inference: GO_REF:0000111]
   part of: endosome transport via multivesicular body sorting pathway [GO_REF:0000111]
   is constitutively upstream of step 5 (ESCRT I complex protein-macromolecule adaptor activity) [curator inference: GO_REF:0000111]
5. protein-macromolecule adaptor activity, enabled by ESCRT I complex (made of sst6, vps28) [curator inference: GO_REF:0000111]
   occurs in: endosome membrane [GO_REF:0000111]
   part of: late endosome to vacuole transport via multivesicular body sorting pathway [GO_REF:0000111]
   is constitutively upstream of step 6 (ESCRT II complex molecular function regulator activity)
6. molecular function regulator activity, enabled by ESCRT II complex (made of dot2, vps25, vps36)
   is constitutively upstream of step 14 (ESCRT III complex membrane scission GTPase motor activity); step 8 (vps55 activity); step 7 (vps68 activity)
7. activity of vps68 [no data found: GO_REF:0000015]
   part of: late endosome to vacuole transport via multivesicular body sorting pathway [GO_REF:0000033]
8. activity of vps55 [no data found: GO_REF:0000015]
   occurs in: endosome membrane [GO_REF:0000044]
   part of: late endosome to vacuole transport via multivesicular body sorting pathway [GO_REF:0000024, GO_REF:0000033]
9. activity of ist1 [no data found: GO_REF:0000015]
   occurs in: Golgi apparatus [PMID 16823372]
   part of: protein transport to vacuole involved in ubiquitin-dependent protein catabolic process via the multivesicular body sorting pathway [GO_REF:0000024]
   is constitutively upstream of step 13 (vps4 ATP hydrolysis activity) [sequence orthology: GO_REF:0000024]
10. ATPase activator activity, enabled by vfa1 [sequence orthology: GO_REF:0000024]
   occurs in: endosome [GO_REF:0000033]
   part of: late endosome to vacuole transport [GO_REF:0000024]
   directly positively regulates (+) step 13 (vps4 ATP hydrolysis activity) [sequence orthology: GO_REF:0000024]
11. activity of alx1 [no data found: GO_REF:0000015]
   occurs in: endosome [GO_REF:0000033]
   part of: vesicle-mediated transport [GO_REF:0000024]
   directly positively regulates (+) step 14 (ESCRT III complex membrane scission GTPase motor activity) [no data found: GO_REF:0000015]
12. ATPase regulator activity, enabled by vta1 [author statement without traceable support: GO_REF:0000051]
   part of: late endosome to vacuole transport via multivesicular body sorting pathway [GO_REF:0000002]
   directly positively regulates (+) step 13 (vps4 ATP hydrolysis activity) [author statement without traceable support: GO_REF:0000051]
13. ATP hydrolysis activity, enabled by vps4 [evidence: GO_REF:0000116]
   part of: protein transport to vacuole involved in ubiquitin-dependent protein catabolic process via the multivesicular body sorting pathway [PMID 17660439]
   directly positively regulates (+) step 14 (ESCRT III complex membrane scission GTPase motor activity) [evidence: GO_REF:0000116]
14. membrane scission GTPase motor activity, enabled by ESCRT III complex (made of did2, did4, vps20, vps24, vps32, vps60) [author statement without traceable support: GO_REF:0000111]

Gene products: alx1, bro1, did2, did4, dot2, hse1, ist1, sst2, sst4, sst6, ubp4, vfa1, vps20, vps24, vps25, vps28, vps32, vps36, vps4, vps55, vps60, vps68, vta1